# 4-Chloro-ortho-phenylenediamine
KEGG compound C19207
Also called: 4-Chloro-1,2-benzenediamine

[Properties]
Formula: C6H7ClN2
Exact mass: 142.0298
Mol weight: 142.5862

[Cross-references]
CAS: 95-83-0
PubChem: 124489879
ChEBI: 82301
PDB-CCD: 4JJ[PDBj]
